Reaction: Acetyl-CoA + Amikacin <-> Coenzyme A + N6'-Acetylamikacin (SABIO-RK)

Enterococcus faecalis: Acyltransferases (EC 2.3.1).
  - Acetyl-CoA + Amikacin => Coenzyme A + N6'-Acetylamikacin; rate law Michaelis-Menten; recombinant; pH 7, 37 °C; kcat/Km(Amikacin) 2800 M^-1 s^-1, Km(Amikacin) 9.71e-05 ± 1.49e-05 M, kcat 0.27 ± 0.01 s^-1, concentration(Acetyl-CoA) 0.0003 M
  - Acetyl-CoA + Amikacin => Coenzyme A + N6'-Acetylamikacin; rate law Michaelis-Menten; recombinant; pH 7, 37 °C; kcat 0.06 ± 0 s^-1, concentration(Acetyl-CoA) 0.0003 M, Km(Amikacin) 0.000214 ± 2.1e-05 M, kcat/Km(Amikacin) 280 M^-1 s^-1
Enterococcus faecalis: Acyltransferases (EC 2.3.1), aacA-aphD (P0A0C2). Source: Prodigious substrate specificity of AAC(6')-APH(2''), an aminoglycoside antibiotic resistance determinant in enterococci and staphylococci (PMID 10021417).
  - Amikacin + Acetyl-CoA => Coenzyme A + N6'-Acetylamikacin; rate law Substrate inhibition; recombinant; pH 7; Ki(Amikacin) 2.37e-05 ± 7.8e-06 M, kcat/Km(Amikacin) 1.01e+05 M^-1 s^-1, Km(Amikacin) 2.09e-05 ± 5.3e-06 M, kcat 2.11 ± 0.35 s^-1, concentration(Acetyl-CoA) 0.0001 M, concentration(unknown compound) 0.0008 mg/ml
Enterococcus faecalis: Phosphotransferases with an alcohol group as acceptor (EC 2.7.1).
  - Acetyl-CoA + Amikacin => Coenzyme A + N6'-Acetylamikacin; rate law Michaelis-Menten; recombinant; pH 7, 37 °C; concentration(Acetyl-CoA) 0.0003 M, Km(Amikacin) 0.00011 ± 2.9e-05 M, kcat 0.01 ± 0 s^-1, kcat/Km(Amikacin) 94 M^-1 s^-1